Relations of Homo sapiens ATE1OSP in Comparative Toxicogenomics Database, through Pathway Commons

ATE1OSP is affected by S-(1,2-dichlorovinyl)-L-cysteine [PMID 35811015].